Type: protein
Organism: Homo sapiens

Targets:
[this protein] is a component of GATOR2 (complex). PMID 23723239
[this protein] is a component of NPC (complex). PMID 27016207

Regulator: SEH1L
Identifier: Q96EE3
Protein name: Nucleoporin SEH1